Pathway figure: Summary of experimental approaches used in identification of major mTOR signaling components
Paper: Experimental Approaches in Delineating mTOR Signaling. Jiayi Qian, et al. Genes (Basel). 2020 Jul;11(7):738. PMC7397015, F1
Possible Homo sapiens genes, matched automatically to the figure's text: PDK1, MTOR, DEPTOR, RAB35, RICTOR, FLCN, FNIP2, TSC2, TBC1D7, RHEB, SLC38A9
Possible Mus musculus genes, matched automatically to the figure's text: Pdk1, Mtor, tor, Deptor, Rab35, Rictor, Flcn, Fnip2, Tsc2, Tbc1d7, Tsc1, Rheb, Slc38a9

Caption: Summary of experimental approaches used in identification of major mTOR signaling components. This schematic illustrates six types of experimental approaches used in identification of key mTOR signaling pathway members by shapes denoted in the figure.
